MNXR202203: reaction in the MetaNetX namespace

Reaction: deoxyerythrostominol (MNXM1378614) [side 1] = deoxyerythrostominol (MNXM1378614) [side 2]
Mass and charge balanced. Transport between compartments.
Compounds:
- deoxyerythrostominol (MNXM1378614; chebi:194117), C17H18O7, charge 0, SMILES COC1=C(O)C2=C(C(=O)C3=C(O[C@@H](CC(C)O)CC3)C2=O)C(O)=C1

The same reaction in each source database:
- Rhea 74999: deoxyerythrostominol(in) = deoxyerythrostominol(out)
